Curated chemical-gene interactions, Comparative Toxicogenomics Database
Organism: Mus musculus

The compound results in increased expression of protein:
- Hmox1, Il1b, Nfe2l2, Nos2, Ptgs2, Tnf (PMID 24239652)

The compound results in increased secretion of protein:
- Il1b, Tnf (PMID 24239652)

The compound results in increased expression of mRNA:
- Nos2, Ptgs2 (PMID 24239652)

The compound affects the localization of protein modified form:
- Jun (PMID 24239652)

The compound results in increased degradation of protein:
- Nfkbia (PMID 24239652)

The compound affects the localization of protein:
- Rela (PMID 24239652)

Interactions in context:
- 2-(4-morpholinyl)-8-phenyl-4H-1-benzopyran-4-one inhibits the reaction [the compound results in increased expression of NOS2 mRNA] (PMID 24239652)
- 2-(4-morpholinyl)-8-phenyl-4H-1-benzopyran-4-one inhibits the reaction [the compound results in increased expression of NOS2 protein] (PMID 24239652)
- Acetylcysteine inhibits the reaction [the compound results in increased expression of NOS2 mRNA] (PMID 24239652)
- Acetylcysteine inhibits the reaction [the compound results in increased expression of NOS2 protein] (PMID 24239652)
- pyrazolanthrone inhibits the reaction [the compound results in increased expression of NOS2 mRNA] (PMID 24239652)
- pyrazolanthrone inhibits the reaction [the compound results in increased expression of NOS2 protein] (PMID 24239652)
- pyrrolidine dithiocarbamic acid inhibits the reaction [the compound results in increased expression of NOS2 protein] (PMID 24239652)
- tanshinone inhibits the reaction [the compound results in increased expression of NOS2 protein] (PMID 24239652)
- U 0126 inhibits the reaction [the compound results in increased expression of NOS2 mRNA] (PMID 24239652)
- U 0126 inhibits the reaction [the compound results in increased expression of NOS2 protein] (PMID 24239652)
- 2-(4-morpholinyl)-8-phenyl-4H-1-benzopyran-4-one inhibits the reaction [the compound results in increased expression of PTGS2 mRNA] (PMID 24239652)
- 2-(4-morpholinyl)-8-phenyl-4H-1-benzopyran-4-one inhibits the reaction [the compound results in increased expression of PTGS2 protein] (PMID 24239652)
- Acetylcysteine inhibits the reaction [the compound results in increased expression of PTGS2 mRNA] (PMID 24239652)
- Acetylcysteine inhibits the reaction [the compound results in increased expression of PTGS2 protein] (PMID 24239652)
- pyrazolanthrone inhibits the reaction [the compound results in increased expression of PTGS2 mRNA] (PMID 24239652)
- pyrazolanthrone inhibits the reaction [the compound results in increased expression of PTGS2 protein] (PMID 24239652)
- pyrrolidine dithiocarbamic acid inhibits the reaction [the compound results in increased expression of PTGS2 protein] (PMID 24239652)
- tanshinone inhibits the reaction [the compound results in increased expression of PTGS2 protein] (PMID 24239652)
- U 0126 inhibits the reaction [the compound results in increased expression of PTGS2 mRNA] (PMID 24239652)
- U 0126 inhibits the reaction [the compound results in increased expression of PTGS2 protein] (PMID 24239652)

Effects on cell and tissue processes:
- the compound affects nitric oxide production involved in inflammatory response, in Macrophages, Cell Line (PMID 24239652)
- the compound affects positive regulation of cytokine production involved in inflammatory response, in Macrophages, Cell Line (PMID 24239652)
- the compound affects positive regulation of cytokine production involved in inflammatory response, in Serum (PMID 24239652)
- the compound affects positive regulation of ERK1 and ERK2 cascade, in Macrophages, Cell Line (PMID 24239652)
- Reactive Oxygen Species affects the reaction [the compound affects positive regulation of I-kappaB kinase/NF-kappaB signaling], in Macrophages, Cell Line (PMID 24239652)
- the compound affects positive regulation of interleukin-1 beta production, in Macrophages, Cell Line (PMID 24239652)
- the compound affects positive regulation of interleukin-1 beta production, in Serum (PMID 24239652)
- the compound affects positive regulation of JNK cascade, in Macrophages, Cell Line (PMID 24239652)
- the compound affects positive regulation of macrophage activation, in Macrophages, Cell Line (PMID 24239652)
- the compound affects positive regulation of NF-kappaB transcription factor activity, in Macrophages, Cell Line (PMID 24239652)
- the compound affects positive regulation of prostaglandin biosynthetic process, in Macrophages, Cell Line (PMID 24239652)
- the compound affects positive regulation of protein kinase B signaling, in Macrophages, Cell Line (PMID 24239652)
- the compound affects positive regulation of tumor necrosis factor production, in Macrophages, Cell Line (PMID 24239652)
- the compound affects positive regulation of tumor necrosis factor production, in Serum (PMID 24239652)
- the compound affects prostaglandin production involved in inflammatory response, in Macrophages, Cell Line (PMID 24239652)
- the compound affects regulation of inflammatory response, in Serum (PMID 24239652)
- the compound affects regulation of reactive oxygen species metabolic process, in Macrophages, Cell Line (PMID 24239652)

Compound: Humic Substances (MeSH D006812)
